Organism: Methylobacterium sp. (strain 4-46)

Member: D-alanine--D-alanine ligase, gene ddl (M446_0922), UniProt B0UB90, EC 6.3.2.4
  2 D-alanine + ATP = D-alanyl-D-alanine + ADP + phosphate + H(+) [RHEA:11224]
  Cofactors: Mg(2+), Mn(2+)
  Location: Cytoplasm
  Function: Cell wall formation.
  Evidence for the pathway: by sequence model
Member: Phospho-N-acetylmuramoyl-pentapeptide-transferase, gene mraY (M446_0258), UniProt B0UFH5, EC 2.7.8.13
  UDP-N-acetyl-alpha-D-muramoyl-L-alanyl-gamma-D-glutamyl-meso-2,6-diaminopimeloyl-D-alanyl-D-alanine + di-trans,octa-cis-undecaprenyl phosphate = di-trans,octa-cis-undecaprenyl diphospho-N-acetyl-alpha-D-muramoyl-L-alanyl-D-glutamyl-meso-2,6-diaminopimeloyl-D-alanyl-D-alanine + UMP [RHEA:28386]
  Cofactors: Mg(2+)
  Location: Cell inner membrane; Multi-pass membrane protein
  Evidence for the pathway: by sequence model
Member: UDP-N-acetylglucosamine 1-carboxyvinyltransferase, gene murA (M446_2641), UniProt B0UL80, EC 2.5.1.7
  phosphoenolpyruvate + UDP-N-acetyl-alpha-D-glucosamine = UDP-N-acetyl-3-O-(1-carboxyvinyl)-alpha-D-glucosamine + phosphate [RHEA:18681]
  Location: Cytoplasm
  Evidence for the pathway: by sequence model
Member: UDP-N-acetylmuramate--L-alanine ligase, gene murC (M446_6703), UniProt B0UFC6, EC 6.3.2.8
  UDP-N-acetyl-alpha-D-muramate + L-alanine + ATP = UDP-N-acetyl-alpha-D-muramoyl-L-alanine + ADP + phosphate + H(+) [RHEA:23372]
  Location: Cytoplasm
  Evidence for the pathway: by sequence model
Member: UDP-N-acetylglucosamine--N-acetylmuramyl-(pentapeptide) pyrophosphoryl-undecaprenol N-acetylglucosamine transferase, gene murG (M446_6704), UniProt B0UFC7, EC 2.4.1.227
  di-trans,octa-cis-undecaprenyl diphospho-N-acetyl-alpha-D-muramoyl-L-alanyl-D-glutamyl-meso-2,6-diaminopimeloyl-D-alanyl-D-alanine + UDP-N-acetyl-alpha-D-glucosamine = di-trans,octa-cis-undecaprenyl diphospho-[N-acetyl-alpha-D-glucosaminyl-(1->4)]-N-acetyl-alpha-D-muramoyl-L-alanyl-D-glutamyl-meso-2,6-diaminopimeloyl-D-alanyl-D-alanine + UDP + H(+) [RHEA:31227]
  Location: Cell inner membrane; Peripheral membrane protein; Cytoplasmic side
  Function: Cell wall formation. Catalyzes the transfer of a GlcNAc subunit on undecaprenyl-pyrophosphoryl-MurNAc-pentapeptide (lipid intermediate I) to form undecaprenyl-pyrophosphoryl-MurNAc-(pentapeptide)GlcNAc (lipid intermediate II).
  Evidence for the pathway: by sequence model

Pathway: peptidoglycan biosynthesis (cell wall biogenesis) in Methylobacterium sp. (strain 4-46).
